The role of Mal connecting PI3K to TLR2/6
Mal connects TLR2 to PI3Kinase activation and phagocyte polarization. S Santos-Sierra, et al. EMBO J. 2009 Jul 22;28(14):2018-2027. PMC2718282, F8

Model for the role of Mal connecting PI3K to TLR2/6. NFκB activation in response to di- and triacylated TLR2 ligands occurs in an MyD88-dependent fashion. The cytoplasmic TLR2 adaptor comprises Mal upstream of MyD88 in the TLR2/6-dependent NFκB pathway. Mal binds to PIP2-rich domains in the plasma membrane through its specific PIP2-binding domain. Mal furthermore binds directly to p85α, the regulatory subunit of PI3K, which uses PIP2 as its substrate for PIP3 generation. In addition, PI3K activates downstream events like Akt phosphorylation and macrophage polarization. In the case of TLR2/1 ligands (Pam3CSK4) another adaptor may mediate PI3K activation, as this process occurs in the absence of Mal and MyD88.

Automatic matches of the figure's words to Homo sapiens gene names (unchecked): TLR6, TLR1, TLR2, MAL, MYD88
